Pathway figure: Bax Translocation Mediated Mitochondrial Apoptosis and Caspase Dependent Photosensitizing Effect of Ficus religiosa on Cancer Cells
Paper: Bax Translocation Mediated Mitochondrial Apoptosis and Caspase Dependent Photosensitizing Effect of Ficus religiosa on Cancer Cells. Jazir Haneef, et al. PLoS One. 2012;7(7):e40055. PMC3391225, Figure 8
Candidate Homo sapiens genes, from OCR of the figure and alias matching: CASP2, CASP1, BEX3, CASP9, PDGFB, CASP8, CASP10, CASP14, CASP4, CASP7, CASP3, CASP12, CASP6, CASP5

Caption: FAE induced conformational change in Bax through intracellular generation of ROS and triggered mitochondria mediated apoptosis involving loss of mitochondrial membrane potential. The release of mitochondrial Cytochrome c, which functions as an electron carrier in the respiratory chain, translocated to the cytosol, where it participated in the activation of Caspase 9 and 7, leading to apoptotic events in the cells. FAE also induced cell cycle arrest in G1 phase, and photosensitization, but the exact mechanism by which this is brought about has to be investigated.
